Candidate Homo sapiens genes, from OCR of the figure and alias matching: APOE, ORM2, ABCB1, CYP4F2, CYP2C9, CYP3A4, CYP2A6, CYP1A1, VKORC1, EPHX1, VIT, GGCX, CALU, NQO1

Caption: Mechanism of action of warfarin relevant to pharmacogene identification (further details provided in the Data Supplement). Blue box highlights the pharmacokinetic warfarin (warf.) metabolic pathway; purple box the Vitamin K cycles and pharmacodynamic warfarin pathway. Genes encoding participating proteins are highlighted in yellow. Warfarin exerts its anticoagulant effect by inhibiting the functioning of the VKOR enzyme, which results in a reduction in coagulation factors. In detail, warfarin is ① transported to the liver, where it is absorbed and ② metabolised to active metabolites. At this point, some of the drug is ③ eliminated. The remaining active metabolites interfere with the Vitamin K cycle by ④ inhibiting vitamin K epoxide reductase encoded by VKOR. Vitamin K1 is ⑤ reduced to Vitamin K1 dihydroquinone, which is an essential cofactor to γ-glutamyl carboxylase. Γ-glutamyl carboxylase ⑥ carboxylates multiple proteins involved in the clotting cascade, including Factor (F)II, FVII, FIX, FX, Protein C, Protein S and Protein Z (encoded by PROC, PROS1 and PROZ respectively); proteins involved in bone and tissue modulation such as osteocalcin (encoded by BGLAP); circulating matrix Gla protein (encoded by MGP), and apoptosis-related Gas6 (encoded by GAS6). The Vitamin K-independent cycle is not included in the diagram. ⑦ The Vitamin K cycle is completed by VKOR and Epoxide Hydrolase 1 (EPHX1) which reduce Vitamin K epoxide to Vitamin K
Paper: Pharmacogenomic Considerations for Anticoagulant Prescription in Patients with Hereditary Haemorrhagic Telangiectasia. Sarah C. McCarley, et al. J Clin Med. 2023 Dec;12(24). PMC10744266, F1
Pathway figure: Action of warfarin relevant to pharmacogene identification (further details provided in the Data Supplement)
